Pathway figure: Metabolic Characteristics of a Glucose-Utilizing Shewanella oneidensis Strain Grown under Electrode-Respiring Conditions
Paper: Metabolic Characteristics of a Glucose-Utilizing Shewanella oneidensis Strain Grown under Electrode-Respiring Conditions. Gen Nakagawa, et al. PLoS One. 2015;10(9):e0138813. PMC4579138, F1
Possible Homo sapiens genes, matched automatically to the figure's text: ENO4, PTCRA, ENO1, SDHD, ENO2, ENO3, UBR5, WDTC1, GALP, EDA, PAEP, PRKG1, MAP4K3

Caption: The engineered pathway constructed in this study is shown in a white box. Intrinsic catabolic pathways shown in shaded boxes are depicted based on findings reported in the literature [,–,].
